Padi2 (MGI:MGI:1338892)
GO-CAM causal activity model. Organism: Mus musculus.

Annotated activities:
- Padi2 acts causally upstream of or within cellular response to leukemia inhibitory factor [PMID 20439489]